Automatic matches of the figure's words to Homo sapiens gene names (unchecked): RING1, MYC, SPIB, TH, CEBPE, CDA, MITF

Caption: Genes, involved in the RB signalling pathway are marked with an orange colour. The genes in the subgraph are covered by the rules from clusters 5 and 6 of the hierarchical clustering.
Paper: Analysis of Glioblastoma Patients' Plasma Revealed the Presence of MicroRNAs with a Prognostic Impact on Survival and Those of Viral Origin. Ana Herman, et al. PLoS One. 2015;10(5):e0125791. PMC4423889, Fig 3
Pathway figure: Analysis of Glioblastoma Patients' Plasma Revealed the Presence of MicroRNAs with a Prognostic Impact on Survival and Those of Viral Origin
